# Deleted entry
EC 2.1.1.58
Class: Transferases > Transferring one-carbon groups > Methyltransferases

Comment
Deleted entry: mRNA (adenosine-2'-O-)-methyltransferase. Now included with EC 2.1.1.57, mRNA (nucleoside-2'-O-)-methyltransferase

History
EC 2.1.1.58 created 1981, deleted 1984
